A KEGG ortholog group

Name of this ortholog: uroplakin-2
KEGG ortholog K28969
Symbol: UPK2, UPII

Genes in model organisms
Homo sapiens (human): UPK2
Rattus norvegicus (rat): Upk2
